Category: pDC
Organism: Homo sapiens
Source: CellTypist, cell subtype

Members (8):
- CD207, IL3RA, LCNL1, LILRA4, LRRC26, PLD4, SCT, TRBV10-2